Source: MetaCyc pathway diagram

Processes:
1. H2O + 4 porphobilinogen => preuroporphyrinogen + 4 ammonium
   catalysed by: HemC (inhibited by p-chloromercuribenzoate, I2, N-ethylmaleimide, Hg2+); porphobilinogen deaminase [chloroplast] (needs or is activated by dipyrromethane [chloroplast]) (inhibited by Co2+ [chloroplast], Zn2+ [chloroplast], Ag+ [chloroplast], Na+ [chloroplast], hydroxylamine [chloroplast], K+ [chloroplast], Cd2+ [chloroplast], ammonia [chloroplast], 2-bromoporphobilinogen [chloroplast], Hg2+ [chloroplast]); HemC (needs or is activated by dipyrromethane) (inhibited by PLP, sodium tetrahydridoborate); HMBS
2. preuroporphyrinogen => uroporphyrinogen-III + H2O
   catalysed by: UROS; uroporphyrinogen III cosynthetase (inhibited by potassium chloride, ammonium chloride, Mg2+, sodium chloride, sodium sulfate); HemD; uroporphyrinogen III synthase [chloroplast]; uroporphyrinogen III synthase
3. uroporphyrinogen-III + 4 H+ => 4 CO2 + coproporphyrinogen III
   catalysed by: uroporphyrinogen decarboxylase; uroporphyrinogen decarboxylase [chloroplast stroma]; HemE; HemE (inhibited by coproporphyrin I, uroporphyrin I, Hg2+, uroporphyrin III, coproporphyrin III, Cu2+, haematoporphyrin IX, N-ethylmaleimide, phenylglyoxal, iodoacetamide, porphobilinogen); UPD
4. 2 SAM + coproporphyrinogen III => 2 CO2 + 2 met + 2 5'-deoxyadenosine + protoporphyrinogen IX
   catalysed by: HemN
5. protoporphyrinogen IX + 3 MQ [plasma membrane] => 3 MQH2 [plasma membrane] + protoporphyrin IX
   catalysed by: HemG
6. H2O + Mg2+ + protoporphyrin IX + ATP => phosphate + Mg-protoporphyrin + 3 H+ + ADP
   catalysed by: magnesium chelatase (magnesium chelatase subunit D, magnesium chelatase subunit I, magnesium chelatase subunit H); magnesium chelatase (magnesium chelatase subunit H, magnesium chelatase subunit I, magnesium chelatase subunit D) (inhibited by ATP); magnesium chelatase (BchI, BchH, BchD)
7. SAM + Mg-protoporphyrin => magnesium-protoporphyrin IX 13-monomethyl ester + SAH
   catalysed by: magnesium protoporphyrin IX methyltransferase [thylakoid membrane]; BchM; MgPMT [chloroplast]
8. H2O + SAM + magnesium-protoporphyrin IX 13-monomethyl ester => 5'-deoxyadenosine + met + H+ + 131-hydroxy-magnesium-protoporphyrin IX 13-monomethyl ester
   catalysed by: BchE
9. 131-hydroxy-magnesium-protoporphyrin IX 13-monomethyl ester + SAM => 131-oxo-magnesium-protoporphyrin IX 13-monomethyl ester + 5'-deoxyadenosine + H+ + met
   catalysed by: BchE
10. SAM + 131-oxo-magnesium-protoporphyrin IX 13-monomethyl ester => 3,8-divinyl protochlorophyllide a + 2 H+ + 5'-deoxyadenosine + met
   catalysed by: BchE
11. 2 5-aminolevulinate => porphobilinogen + 2 H2O + H+
   catalysed by: HemB (needs or is activated by Rb+, ammonium, Li+, K+) (inhibited by Mn2+, p-chloromercuribenzoate, PLP, Mg2+, heme b, pyridoxamine, protoporphyrin IX, hydrogen cyanide, pyridoxal); HemB; ALADH; HemB (needs or is activated by Zn2+) (inhibited by o-phenanthroline, Mg2+)
12. 2 a reduced ferredoxin [iron-sulfur] cluster + 3,8-divinyl protochlorophyllide a + 2 ATP + 2 H2O => 3,8-divinyl chlorophyllide a + 2 phosphate + 2 an oxidized ferredoxin [iron-sulfur] cluster + 2 ADP
   catalysed by: DPOR (BchN, BchB, BchL)
13. 3,8-divinyl chlorophyllide a + 2 a reduced ferredoxin [iron-sulfur] cluster + 2 H+ => 2 an oxidized ferredoxin [iron-sulfur] cluster + chlorophyllide a
14. H+ + 3,8-divinyl chlorophyllide a + NADPH => NADP+ + chlorophyllide a
15. chlorophyllide a + H2O => 3-devinyl-3-(1-hydroxyethyl)chlorophyllide a
   catalysed by: BchF
16. 2 a reduced ferredoxin [iron-sulfur] cluster + H+ + 3-devinyl-3-(1-hydroxyethyl)chlorophyllide a + H2O + ATP => 3-deacetyl-3-(1-hydroxyethyl)bacteriochlorophyllide a + ADP + phosphate + 2 an oxidized ferredoxin [iron-sulfur] cluster
   catalysed by: chlorophyllide a reductase (BchY, BchX, BchZ); chlorophyllide a reductase (BchX, BchY, BchZ)
17. ATP + H2O + 2 a reduced ferredoxin [iron-sulfur] cluster + H+ + chlorophyllide a => ADP + 3-deacetyl-3-vinylbacteriochlorophyllide a + phosphate + 2 an oxidized ferredoxin [iron-sulfur] cluster
   catalysed by: chlorophyllide a reductase (BchX, BchY, BchZ)
18. 3-deacetyl-3-vinylbacteriochlorophyllide a + H2O => 3-deacetyl-3-(1-hydroxyethyl)bacteriochlorophyllide a
   catalysed by: BchF
19. NAD+ + 3-deacetyl-3-(1-hydroxyethyl)bacteriochlorophyllide a => bacteriochlorophyllide a + H+ + NADH
   catalysed by: BchC
20. NAD+ + 3-devinyl-3-(1-hydroxyethyl)chlorophyllide a => 3-acetyl-3-devinylchlorophyllide a + H+ + NADH
   catalysed by: BchC
21. 2 a reduced ferredoxin [iron-sulfur] cluster + H+ + ATP + H2O + 3-acetyl-3-devinylchlorophyllide a => ADP + 2 an oxidized ferredoxin [iron-sulfur] cluster + bacteriochlorophyllide a + phosphate
   catalysed by: chlorophyllide a reductase (BchY, BchX, BchZ); chlorophyllide a reductase (BchX, BchY, BchZ)
22. GGPP + bacteriochlorophyllide a + H+ => diphosphate + geranylgeranyl bacteriochlorophyllide a
   catalysed by: BchG [membrane]
23. geranylgeranyl bacteriochlorophyllide a + H+ + NADPH => NADP+ + phyta-2,10,14-trienyl bacteriochlorophyllide a
   catalysed by: BchP
24. phyta-2,10,14-trienyl bacteriochlorophyllide a + H+ + NADPH => NADP+ + phyta-2,14-dienyl bacteriochlorophyllide a
   catalysed by: BchP
25. H+ + phyta-2,14-dienyl bacteriochlorophyllide a + NADPH => bacteriochlorophyll a + NADP+
   catalysed by: BchP
26. gly + H+ + succinyl-CoA => CO2 + coenzyme A + 5-aminolevulinate
   catalysed by: HemA (needs or is activated by PLP) (inhibited by diacetyl, diethylpyrocarbonate, N-ethylmaleimide, aminomalonate, iodoacetamide, heme b); ALAS-H; bifunctional 5-aminolevulinate synthase / 5-aminolevulinyl-CoA cyclase; HemT; ALAS-E

Pathway name: superpathway of bacteriochlorophyll a biosynthesis

Identifier: PWY-5529
